Relations of Homo sapiens FAM25A in Comparative Toxicogenomics Database, through Pathway Commons

FAM25A is affected by Arsenic [PMID 25304211, 32525701]; Lactic Acid [PMID 30851411]; aldehyde [PMID 25014914]; benzo[a]pyrene [PMID 27901495]; butanal [PMID 26079696]; cisplatin [PMID 27392435]; gold molecular entity [PMID 34973136]; pentanal [PMID 26079696]; propanal [PMID 26079696]; silicon dioxide [PMID 25895662].